An enzyme

[Reaction]
(1) an oleoyl-[glycerolipid] + 2 ferrocytochrome b5 + O2 + 2 H+ = a (9Z,12E)-octadeca-9,12-dienoyl-[glycerolipid] + 2 ferricytochrome b5 + 2 H2O
(2) a palmitoleoyl-[glycerolipid] + 2 ferrocytochrome b5 + O2 + 2 H+ = a (9Z,12E)-hexadeca-9,12-dienoyl-[glycerolipid] + 2 ferricytochrome b5 + 2 H2O

[Substrates]
oleoyl-[glycerolipid]; ferrocytochrome b5; O2; H+; palmitoleoyl-[glycerolipid]

[Products]
(9Z,12E)-octadeca-9,12-dienoyl-[glycerolipid]; ferricytochrome b5; H2O; (9Z,12E)-hexadeca-9,12-dienoyl-[glycerolipid]

The enzyme described above: acyl-lipid (9+3)-(E)-desaturase
EC 1.14.19.34
Class: Oxidoreductases > Acting on paired donors, with incorporation or reduction of molecular oxygen > With oxidation of a pair of donors resulting in the reduction of O2 to two molecules of water
Systematic name: Delta9 acyl-lipid,ferrocytochrome b5:oxygen oxidoreductase (12,13 trans-dehydrogenating)
Also called: acyl-lipid 12-(E)-desaturase; DsFAD2-1; FADX

[Comment]
The enzymes from the plants Dimorphotheca sinuata (African daisy) and Vernicia fordii (tung oil tree) insert a trans double bond in position C-12 of oleate and palmitoleate incorporated into glycerolipids. The enzyme introduces the new double bond at a position three carbons away from an existing double bond at position 9, towards the methyl end of the fatty acid. The enzyme from tung oil tree also possesses the activity of EC 1.14.19.33, Delta12 acyl-lipid conjugase.

[Orthologs]
Delta12 acyl-lipid conjugase (11E,13E-forming) / acyl-lipid (9+3)-(E)-desaturase (FADX, K21736)

[History]
EC 1.14.19.34 created 2015

[References]
Dyer JM et al. Molecular analysis of a bifunctional fatty acid conjugase/desaturase from tung. Implications for the evolution of plant fatty acid diversity. Plant Physiol 130:2027-38 (2002) PMID:12481086
Cahoon EB and Kinney AJ. Dimorphecolic acid is synthesized by the coordinate activities of two divergent Delta12-oleic acid desaturases. J Biol Chem 279:12495-502 (2004) PMID:14718523
